MNXR196017: 2,6-dihydroxypseudooxynicotine hydrolase

Reaction: 2,6-dihydroxypyridine (MNXM1368907) + H(+) (MNXM1) + 4-(methylamino)butanoate (MNXM6103) = 2,6-dihydroxypseudooxynicotine (MNXM1368965) + H2O (WATER)
Mass and charge balanced.
Compounds:
- 2,6-dihydroxypyridine (MNXM1368907; chebi:17681), C5H5NO2, charge 0, SMILES OC1=CC=CC(O)=N1
- H(+) (MNXM1; mnx:PROTON), H, charge 1, SMILES [H+]
- 4-(methylamino)butanoate (MNXM6103; chebi:66882), C5H11NO2, charge 0, SMILES C[NH2+]CCCC(=O)[O-]
- 2,6-dihydroxypseudooxynicotine (MNXM1368965; chebi:66944), C10H15N2O3, charge 1, SMILES C[NH2+]CCCC(=O)C1=CC=C(O)N=C1O
- H2O (WATER; mnx:WATER), H2O, charge 0, SMILES [H]O[H]
EC numbers: 3.7.1.19 (2,6-dihydroxypseudooxynicotine hydrolase)

The same reaction in each source database:
- KEGG R07515 (2,6-dihydroxypseudooxynicotine hydrolase): 2,6-Dihydroxypseudooxynicotine + H2O <=> 2,6-Dihydroxypyridine + 4-Methylaminobutyrate
- MetaCyc R181-RXN: 2,6-dihydroxypseudooxynicotine + H2O => 2,6-dihydroxypyridine + 4-methylaminobutanoate + H+
- Rhea 34167: 2,6-dihydroxypseudooxynicotine + H2O = 2,6-dihydroxypyridine + 4-(methylamino)butanoate + H(+)
- SABIO-RK 13043: H2O + 2,6-Dihydroxypseudooxynicotine = 2,6-Dihydroxypyridine + 4-(Methylamino)butyrate
